MNXR155414: Ubiquinol-cytochrome c oxidoreductase Complex III

Reaction: 2 PMF (MNXM01) [side 1] + ubiquinol-9 (MNXM1094084) [side 1] + 2 Ferricytochrome c (MNXM731967) [side 1] = 2 PMF (MNXM01) [side 2] + ubiquinone-9 (MNXM1363635) [side 1] + 2 Ferrocytochrome (MNXM5750) [side 1]
Not balanced or not checked. Transport between compartments.

The same reaction in each source database:
- BiGG CYOR_m (Ubiquinol-cytochrome c oxidoreductase Complex III): 2 H+ [cytosol] + 2 Ferrocytochrome c C42H53FeN8O6S2 [mitochondrion] + Ubiquinone-9 [mitochondrion] = 2 Ferricytochrome c C42H52FeN8O6S2 [mitochondrion] + Ubiquinol-9 [mitochondrion]
